Transcription factor: TBPL1 (TATA-box binding protein like 1)
Species: Homo sapiens
Database: OmniPath curated transcription factor targets

Targets, with the resources that list them (1):
- NF1 (neurofibromin 1): CollecTRI, DoRothEA, ExTRI, NTNU.Curated, TRRUST; PMID 15767669
